Regulon: FruR regulon
Species: Bifidobacterium dentium Bd1
Database: RegPrecise 3
Biological process: Fructose utilization
Regulator family: ROK
Regulator locus tag: BDP_1533
Regulog: FruR - Bifidobacteriaceae
Regulator type: Transcription factor
Size: 4 genes in 2 operons
Method: comparative genomics reconstruction; positions are relative to the first gene's start codon

Regulated operons:
- PF07221. Site: AGTGATTAACATAGTTAATACAT at -73 (score 6.4). Genes: PF07221 (BDP_1538): N-acylglucosamine 2-epimerase family protein.
- fruR-fruK-PF06824. Site: TGACGTTAACAGCGTTAATATAT at -69 (score 6.5). Genes: fruR (BDP_1533): Transcriptional regulator of fructose utilization, ROK family; fruK (BDP_1534): Fructokinase (EC 2.7.1.4); PF06824 (BDP_1535): Six-hairpin glycosidases superfamily protein.
